SLC38A8 (Homo sapiens): relations recorded in Comparative Toxicogenomics Database

SLC38A8 is affected by 17beta-estradiol [PMID 31614463]; 2-palmitoylglycerol [PMID 37199045]; Aflatoxin B2 alpha [PMID 30157460]; Resveratrol [PMID 23557933]; benzo[a]pyrene [PMID 27901495]; benzo[e]pyrene [PMID 30157460]; doxorubicin [PMID 29803840]; methapyrilene [PMID 30157460]; valproic acid [PMID 29154799].